cyhalothrin
Musca domestica, Comparative Toxicogenomics Database, MeSH C037304

Interactions in context:
- PARA gene mutant form results in decreased susceptibility to cyhalothrin (PMID 29183579)
